chondrochloren A (cpd32193) in ModelSEED biochemistry

formula C27H40ClNO7, charge 0, mass 526.068; SMILES CCCC[C@@H](C)[C@H](O)[C@H](C)C(=O)/C(C)=C/C(OC)[C@@H](O)C(OC)C(=O)N/C=C\c1ccc(O)c(Cl)c1; InChIKey FYBGSKAWXCBCIQ-WRUBCGJGSA-N

MetaCyc CPD-18432

Formed in:
- FAD + H+ + 1'-carboxy-chondrochloren A <=> CO2 + FADH2 + chondrochloren A (rxn46432)
- S-Adenosyl-homocysteine + H+ + chondrochloren B => S-Adenosyl-L-methionine + chondrochloren A (rxn46863, EC 2.1.1.M7)